Curated chemical-gene interactions, Comparative Toxicogenomics Database
Organism: Magallana gigas

Interactions in context:
- [Atrazine co-treated with the compound co-treated with isoproturon] results in increased expression of ATPSYNBETA mRNA (PMID 15654877)
- [alachlor co-treated with metolachlor co-treated with Atrazine co-treated with terbutylazine co-treated with the compound co-treated with fosetyl-Al co-treated with Carbaryl co-treated with Glyphosate] results in increased activity of CAT protein (PMID 22012874)
- [Atrazine co-treated with the compound co-treated with isoproturon] results in increased expression of CIATPSYNA mRNA (PMID 15654877)
- [Atrazine co-treated with the compound co-treated with isoproturon] results in increased expression of COMMD5 mRNA (PMID 15654877)
- [Atrazine co-treated with the compound co-treated with isoproturon] results in increased expression of EEF2 mRNA (PMID 15654877)
- [Atrazine co-treated with the compound co-treated with isoproturon] results in increased expression of FMO-2 mRNA (PMID 15245914)
- [alachlor co-treated with metolachlor co-treated with Atrazine co-treated with terbutylazine co-treated with the compound co-treated with fosetyl-Al co-treated with Carbaryl co-treated with Glyphosate] results in increased activity of GLUL protein (PMID 22012874)
- [Atrazine co-treated with the compound co-treated with isoproturon] affects the expression of MAOA mRNA (PMID 15245914)
- [Atrazine co-treated with the compound co-treated with isoproturon] results in decreased expression of RPL13 mRNA (PMID 15654877)
- [Atrazine co-treated with the compound co-treated with isoproturon] results in increased expression of RPL18A mRNA (PMID 15654877)
- [Atrazine co-treated with the compound co-treated with isoproturon] results in decreased expression of RPL38 mRNA (PMID 15654877)
- [Atrazine co-treated with the compound co-treated with isoproturon] results in decreased expression of RPL7 mRNA (PMID 15654877)
- [Atrazine co-treated with the compound co-treated with isoproturon] results in increased expression of RPS17 mRNA (PMID 15654877)
- [Atrazine co-treated with the compound co-treated with isoproturon] results in increased expression of RPS18 mRNA (PMID 15654877)
- [Atrazine co-treated with the compound co-treated with isoproturon] results in increased expression of RPS6 mRNA (PMID 15654877)
- [Atrazine co-treated with the compound co-treated with isoproturon] results in increased expression of RPS7 mRNA (PMID 15654877)
- [Atrazine co-treated with the compound co-treated with isoproturon] results in decreased expression of RPS8 mRNA (PMID 15654877)
- [Atrazine co-treated with the compound co-treated with isoproturon] results in decreased expression of SEC61A1 mRNA (PMID 15654877)
- [Atrazine co-treated with the compound co-treated with isoproturon] results in decreased expression of TRIM2 mRNA (PMID 15654877)
- [Atrazine co-treated with the compound co-treated with isoproturon] results in increased expression of TUBA1A mRNA (PMID 15654877)
- [Atrazine co-treated with the compound co-treated with isoproturon] results in increased expression of TUBB mRNA (PMID 15654877)

Effects on cell and tissue processes:
- [alachlor co-treated with metolachlor co-treated with Atrazine co-treated with terbutylazine co-treated with the compound co-treated with fosetyl-Al co-treated with Carbaryl co-treated with Glyphosate] results in increased cellular response to DNA damage stimulus (PMID 22012874)
- the compound results in decreased DNA methylation, in Body Regions (PMID 33052562)
- the compound results in increased DNA methylation, in Digestive System (PMID 33052562)
- [alachlor co-treated with metolachlor co-treated with Atrazine co-treated with terbutylazine co-treated with the compound co-treated with fosetyl-Al co-treated with Carbaryl co-treated with Glyphosate] results in increased glutathione transferase activity (PMID 22012874)
- the compound results in decreased methyltransferase activity, in Body Regions (PMID 33052562)

Compound: Diuron (MeSH D004237)
